Unified pathway towards pyrimidine nucleotides and 8‐oxo‐purine nucleotides 31,36 from arabinose‐2‐aminooxazoline derivatives thio‐21 as common precursor
Prebiotic Nucleoside Synthesis: The Selectivity of Simplicity. Florian M. Kruse, et al. Chemistry. 2020 Nov 20;26(65):14776-14790. PMC7756251, SF13

A unified pathway towards pyrimidine nucleotides and 8‐oxo‐purine nucleotides 31,36 from arabinose‐2‐aminooxazoline derivatives thio‐21 as common precursor.
